Drug: Inamrinone (USP)
KEGG drug D00231
Also called: Amrinone (JAN/INN); Amcoral (TN)

[Properties]
Formula: C10H9N3O
Exact mass: 187.0746
Mol weight: 187.20

[Efficacy]
Cardiotonic, Phosphodiesterase 3 inhibitor

[Targets]
PDE3

[Pathways of the targets]
Purine metabolism (hsa00230)
cGMP-PKG signaling pathway (hsa04022)
cAMP signaling pathway (hsa04024)
Apelin signaling pathway (hsa04371)

[Class]
Cardiovascular agent
DG01703  Cardiotonic
DG01757  Amrinone type cardiotonic
DG01507  Phosphodiesterase III inhibitor
DG01757  Amrinone type cardiotonic

[Classification]
Anatomical Therapeutic Chemical (ATC) classification > C CARDIOVASCULAR SYSTEM > C01 CARDIAC THERAPY > C01C CARDIAC STIMULANTS EXCL. CARDIAC GLYCOSIDES > C01CE Phosphodiesterase inhibitors > C01CE01 Amrinone
Drug groups > Cardiovascular agent > DG01703  Cardiotonic > DG01757  Amrinone type cardiotonic > DG00228  Amrinone
Drug groups > Cardiovascular agent > DG01507  Phosphodiesterase III inhibitor > DG01757  Amrinone type cardiotonic > DG00228  Amrinone
Target-based classification of drugs > Enzymes > Hydrolases (EC3) > Phosphodiesterases > PDE3

[Comment]
Amrinone derivative
ATC code: C01CE01
Chemical structure group: DG00228

[Cross-references]
CAS: 60719-84-8
PubChem: 7847298
ChEBI: 2686
LigandBox: D00231
J-GLOBAL: J17.949C
